ZENTELLA_DEX_VECTOR_DN
Arabidopsis thaliana, PlantGSEA

Down-DEX-Regulated Genes in the Vector Control Dataset (Table S3 PubmedID:17933900)

Collection: Literature

Genes (244):
AAH, AAP1, ABCC14, ABCG12, ABCG22, ABCG32, ABS2, AGO7, AGP21, ALS3, APK1A, APO2, APT2, ARR4, ARR7, AT1G03820, AT1G10380, AT1G11700, AT1G15260, AT1G17230, AT1G17990, AT1G18020, AT1G19660, AT1G19960, AT1G21670,
AT1G21680, AT1G29430, AT1G29670, AT1G31920, AT1G32090, AT1G33811, AT1G51400, AT1G54740, AT1G57590, AT1G60890, AT1G61667, AT1G61890, AT1G62770, AT1G65900, AT1G66180, AT1G67480, AT1G68780, AT1G70680, AT1G72510, AT1G73630, AT1G73660, AT1G79720, AT2G05920, AT2G09970, AT2G16630,
AT2G22080, AT2G27080, AT2G27660, AT2G28080, AT2G28130, AT2G28200, AT2G34620, AT2G42320, AT2G43140, AT2G43535, AT2G46690, AT3G03770, AT3G05160, AT3G05165, AT3G06070, AT3G06750, AT3G12710, AT3G12830, AT3G13000, AT3G14560, AT3G14840, AT3G16370, AT3G17070, AT3G18050, AT3G19850,
AT3G20590, AT3G23160, AT3G26590, AT3G28040, AT3G28200, AT3G42570, AT3G43270, AT3G45260, AT3G51670, AT3G54400, AT3G56810, AT3G62860, AT4G01350, AT4G02630, AT4G13840, AT4G14930, AT4G16490, AT4G16670, AT4G18970, AT4G22470, AT4G30470, AT4G30490, AT4G33080, AT4G34220, AT4G38690,
AT4G38860, AT5G05180, AT5G11070, AT5G11250, AT5G22920, AT5G23870, AT5G24165, AT5G24570, AT5G44020, AT5G44390, AT5G44820, AT5G45950, AT5G51560, AT5G62360, AT5G63410, AT5G63710, ATBETAFRUCT4, BAG3, BAM2, BBD1, BGLU10, BHLH32, BIM1, BRG2, BRH1,
BRS1, BXL1, bZIP44, BZIP61, C/VIF2, CAD5, CDPK1, CH1, CHX16, CLO4, CML41, COL2, CRK30, CRR21, CRR42, CYP72A8, CYP89A9, CYP96A12, DCF, DES1, DFL1, DFL2, DUR3, DWF4, EBP,
EMB2279, ENODL17, EXO, EXPA1, EXPA5, EXPA6, GAMMA-TIP, GASA6, GBF6, GGH3, GH3.3, GPK1, GRH1, GSTU5, GT72B1, HAT2, HB31, HOL1, HOL2, ICU2, IREG3, KLCR2, LGO, Lhca6, LHCB2.3,
LHCB4.2, LNG1, LNG2, LTPG2, MEKK3, MET1, MLO11, MYB43, MYB60, NAC6, NCS1, NDF5, NDR1, NFU3, NIK2, NPH3, NRT1.9, OBP4, OPT3, PAP10, PAP3, PARVUS, PCAP1, PERK10, PERK15,
PHO1, PIFI, PIP1;5, PIP1A, PIP1B, PME44, PMR6, RD21B, RGL1, RGLG4, RHA2B, RLP26, RLP27, ROPGAP3, RPA2, SAUR75, SFP1, SHY2, SIGA, SOL1, SRF6, ST2B, STN8, SULTR3;5, SVP,
TBL25, TBL27, TDT, TET3, THE1, TMK1, TPPE, TT4, UGP3, UGT72B3, UGT72E1, ULI3, VTE5, WAG1, WRKY2, XTH31, XTH6, ZIP6, ZPR1
